Metabolic pathways - Dolosigranulum pigrum in Dolosigranulum pigrum (part 3 of 3)
Subsystem of iDPM21RW: Model of Dolosigranulum pigrum 83VPs KB5 (BioModels MODEL2012220003), a genome-scale metabolic model of Dolosigranulum pigrum. It holds 409 reactions and 239 genes.

272. S-ribosylhomocysteine cleavage enzyme, EC 4.4.1.21
   S-Ribosyl-L-homocysteine -> 4,5-dihydroxy-2,3-pentanedione + L-Homocysteine  (cytosol)
   Genes: WP_112787685.1 or WP_016648167.1

273. Alanyl aminopeptidase (cys-gly), EC 3.4.11.23, 3.4.13.18, 3.4.13.-, 3.4.11.1, 3.4.11.2
   Cys-Gly + H2O -> L-Cysteine + Glycine  (cytosol)
   Genes: WP_143333611.1

274. Arginine deiminase, EC 3.5.3.6
   L-Arginine + H2O -> L-Citrulline + Ammonium  (cytosol)
   Genes: WP_112778765.1

275. Benzoate CoA ligase, EC 6.2.1.25
   ATP + CoA + 4 H+ + Benzoate -> AMP + Diphosphate + Benzoyl-CoA  (cytosol)

276. Beta glucosidase  cellobiose, EC 3.2.1.21, 3.2.1.74
   H2O + Cellobiose -> 2 D-Glucose  (extracellular space)
   Genes: WP_143333121.1

277. Carbamate kinase, EC 2.7.2.2
   ATP + CO2 + Ammonium <-> ADP + Carbamoyl phosphate + 2 H+  (cytosol)
   Genes: WP_004634731.1

278. 2,4-dihydroxyhept-2-ene-1,7-dioic acid aldolase, EC 4.1.2.-, 4.1.2.52
   2,4-Dihydroxyhept-2-enedioate -> Pyruvate + Succinic semialdehyde  (cytosol)

279. Succinate-semialdehyde dehydrogenase (NADP), EC 1.2.1.79, 1.2.1.16
   H2O + NADP+ + Succinic semialdehyde -> 2 H+ + NADPH + Succinate  (cytosol)
   Genes: WP_143333377.1

280. Dihydroneopterin triphosphate pyrophosphatase, EC 3.6.1.67
   2-Amino-4-hydroxy-6-(erythro-1,2,3-trihydroxypropyl)dihydropteridine triphosphate + H2O -> Dihydroneopterin monophosphate + H+ + Diphosphate  (cytosol)
   Genes: WP_004636958.1 or WP_077316326.1 or WP_111948570.1 or WP_143333553.1

281. Dihydroneopterin monophosphate dephosphorylase, EC 3.6.1.-
   Dihydroneopterin monophosphate + H2O -> Dihydroneopterin + Phosphate  (cytosol)
   Genes: WP_077316326.1 or WP_143333247.1 or WP_143333553.1

282. Dihydroneopterin aldolase reversible, EC 4.1.2.25
   Dihydroneopterin <-> 6-hydroxymethyl dihydropterin + Glycolaldehyde  (cytosol)

283. 6-hydroxymethyl-dihydropterin pyrophosphokinase, EC 2.7.6.3
   6-hydroxymethyl dihydropterin + ATP -> 6-hydroxymethyl-dihydropterin pyrophosphate + AMP + H+  (cytosol)
   Genes: WP_143333017.1

284. Dihydropteroate synthase, EC 2.5.1.15
   4-Aminobenzoate + 6-hydroxymethyl-dihydropterin pyrophosphate -> Dihydropteroate + Diphosphate  (cytosol)
   Genes: WP_112767641.1

285. Glycolaldehyde dehydrogenase, EC 1.2.1.21
   Glycolaldehyde + H2O + NAD+ -> Glycolate + 2 H+ + NADH  (cytosol)

286. Deoxyribokinase, EC 2.7.1.15
   ATP + Deoxyribose -> 2-Deoxy-D-ribose 5-phosphate + ADP + H+  (cytosol)
   Genes: WP_112778836.1 or WP_143333585.1

287. DUTP diphosphatase, EC 3.6.1.9, 3.6.1.23, 3.6.1.-
   DUTP + H2O -> DUMP + H+ + Diphosphate  (cytosol)
   Genes: WP_143332994.1

288. 2 Methylprop 2 enoyl CoA  2 Methylbut 2 enoyl CoA, EC 4.2.1.17
   H2O + Trans-2-Methylbut-2-enoyl-CoA <-> (S)-3-Hydroxy-2-methylbutyryl-CoA  (cytosol)

289. 3 hydroxyacyl CoA dehydrogenase  2 Methylacetoacetyl CoA, EC 1.1.1.178, 1.1.1.35
   NAD+ + (S)-3-Hydroxy-2-methylbutyryl-CoA <-> H+ + NADH + 2-Methyl-3-acetoacetyl-CoA  (cytosol)

290. 2-Methylacetyl-CoA thiolase, EC 2.3.1.9, 2.3.1.16
   CoA + 2-Methyl-3-acetoacetyl-CoA -> Acetyl-CoA + Propanoyl-CoA  (cytosol)
   Genes: WP_143333907.1

291. Propionyl-CoA carboxylase, EC 6.4.1.3
   ATP + Bicarbonate + Propanoyl-CoA -> ADP + H+ + (S)-Methylmalonyl-CoA + Phosphate  (cytosol)

292. Phosphate acetyltransferase, EC 2.3.1.8, 2.3.1.222
   Phosphate + Propanoyl-CoA -> CoA + Propanoyl phosphate  (cytosol)
   Genes: WP_143333768.1

293. FAD reductase, EC 1.5.1.37, 1.5.1.36, 1.5.1.45
   FAD + H+ + NADH -> FADH2 + NAD+  (cytosol)
   Genes: WP_111950413.1

294. FAD reductase, EC 1.5.1.45, 1.5.1.30
   FAD + H+ + NADPH -> FADH2 + NADP+  (cytosol)
   Genes: WP_077862420.1

295. Ferrochelatase, EC 4.99.1.1
   Fe2+ + Protoporphyrin -> 2 H+ + Protoheme  (cytosol)

296. Flavin reductase, EC 1.5.1.30, 1.5.1.41
   H+ + NADPH + Riboflavin -> NADP+ + Reduced riboflavin  (cytosol)
   Genes: WP_077862420.1

297. Dihydropteroate synthase, EC 2.5.1.15
   4-Aminobenzoate + 2 Amino 4 hydroxy 6 hydroxymethyl 7 8 dihydropteridine diphosphate -> Dihydropteroate + Diphosphate  (cytosol)
   Genes: WP_112767641.1

298. Galactitol-1-phosphate dehydrogenase, EC 1.1.1.251
   Galactitol 1-phosphate + NAD+ <-> H+ + NADH + D-Tagatose 6-phosphate  (cytosol)

299. Phosphofructokinase, EC 2.7.1.11, 2.7.1.144, 2.7.1.56
   ATP + D-Tagatose 6-phosphate -> ADP + H+ + D-Tagatose 1,6-biphosphate  (cytosol)
   Genes: WP_004634719.1 or WP_004635766.1 or WP_143333897.1

300. Glutathione hydralase (periplasmic), EC 3.4.19.-, 3.4.19.13
   Reduced glutathione + H2O -> Cys-Gly + L-Glutamate  (periplasm)

301. GTP diphosphokinase, EC 2.7.6.5
   ATP + GTP -> AMP + Guanosine 3'-diphosphate 5'-triphosphate + H+  (cytosol)
   Genes: WP_004636717.1 or WP_111950634.1

302. 3-hydroxyacyl-CoA dehydrogenase (3-oxooctanoyl-CoA), EC 1.1.1.211, 1.1.1.35
   3-Oxooctanoyl-CoA + H+ + NADH <-> (S)-3-Hydroxyoctanoyl-CoA + NAD+  (cytosol)
   Genes: WP_112778781.1

303. 3-hydroxyacyl-CoA dehydrogenase (3-oxododecanoyl-CoA), EC 1.1.1.211, 1.1.1.35
   3-Oxododecanoyl-CoA + H+ + NADH <-> (S)-3-Hydroxydodecanoyl-CoA + NAD+  (cytosol)
   Genes: WP_112778781.1

304. 3-hydroxyadipyl-CoA dehydrogenase (NAD+), EC 1.1.1.35, 1.1.1.157
   (3S)-3-Hydroxyadipyl-CoA + NAD+ <-> H+ + NADH + 3-Oxoadipyl-CoA  (cytosol)

305. 3-oxoadipyl-CoA thiolase, EC 2.3.1.174, 2.3.1.16
   CoA + 3-Oxoadipyl-CoA -> Acetyl-CoA + Succinyl-CoA  (cytosol)
   Genes: WP_143333907.1

306. HCO3 equilibration reaction, EC 4.2.1.1
   CO2 + H2O <-> H+ + Bicarbonate  (cytosol)
   Genes: none (spontaneous)

307. Hexokinase (D-mannose:ATP), EC 2.7.1.1, 2.7.1.7
   ATP + D-Mannose -> ADP + H+ + D-Mannose 6-phosphate  (cytosol)

308. Phosphomannomutase, EC 5.4.2.8
   D-Mannose 1-phosphate <-> D-Mannose 6-phosphate  (cytosol)
   Genes: WP_143333311.1

309. 4 hydroxyphenylacetate 3 monooxygenase nadh, EC 1.14.14.9
   H+ + NADH + O2 + 4-Hydroxyphenylacetate -> H2O + NAD+ + 3-4-Dihydroxyphenylacetate  (cytosol)
   Genes: WP_111950413.1

310. 3 4 dihydroxyphenylacetate 2 3 dioxygenase, EC 1.13.11.15
   O2 + 3-4-Dihydroxyphenylacetate -> H+ + 2-Hydroxy-5-carboxymethylmuconate-Semialdehyde  (cytosol)

311. 4 carboxy 2 hydroxymuconate 6 semialdehyde dehydrogenase, EC 1.2.1.60, 1.1.1.312
   H2O + NAD+ + 2-Hydroxy-5-carboxymethylmuconate-Semialdehyde -> 2 H+ + NADH + 5-Carboxymethyl-2-hydroxymuconate  (cytosol)
   Genes: WP_004634719.1

312. Maltose 6  phosphate glucosidase, EC 3.2.1.122
   H2O + Maltose 6'-phosphate -> D-Glucose 6-phosphate + D-Glucose  (cytosol)

313. Glucose-6-phosphate phosphatase, EC 3.1.3.58, 3.1.3.9
   D-Glucose 6-phosphate + H2O -> D-Glucose + Phosphate  (cytosol)
   Genes: WP_143333133.1

314. Hexokinase (D-glucose:ATP), EC 2.7.1.1, 2.7.1.2
   ATP + D-Glucose -> ADP + D-Glucose 6-phosphate + H+  (cytosol)
   Genes: WP_111949162.1 or WP_112767945.1 or WP_143333737.1

315. Phosphoglucomutase, EC 5.4.2.5, 5.4.2.8, 5.4.2.2
   D-Glucose 1-phosphate <-> D-Glucose 6-phosphate  (cytosol)
   Genes: WP_004636952.1

316. Alpha glucosidase, EC 3.2.1.20
   H2O + Maltose -> 2 D-Glucose  (cytosol)
   Genes: WP_143332974.1 or WP_143333789.1

317. Mevalonate kinase  atp, EC 2.7.1.36
   ATP + R Mevalonate -> ADP + H+ + R 5 Phosphomevalonate  (cytosol)
   Genes: WP_111973617.1

318. Phosphomevalonate kinase, EC 2.7.4.2
   ATP + R 5 Phosphomevalonate -> ADP + R 5 Diphosphomevalonate  (cytosol)
   Genes: WP_143333666.1

319. Diphosphomevalonate decarboxylase, EC 4.1.1.33
   ATP + R 5 Diphosphomevalonate -> ADP + CO2 + Isopentenyl diphosphate + Phosphate  (cytosol)
   Genes: WP_143333665.1

320. Dimethylallyltranstransferase, EC 2.5.1.1
   Dimethylallyl diphosphate + Isopentenyl diphosphate -> Geranyl diphosphate + Diphosphate  (cytosol)
   Genes: WP_143333481.1

321. Geranyltranstransferase, EC 2.5.1.10
   Geranyl diphosphate + Isopentenyl diphosphate -> Farnesyl diphosphate + Diphosphate  (cytosol)
   Genes: WP_143333481.1

322. Isopentenyl-diphosphate D-isomerase, EC 5.3.3.2
   Isopentenyl diphosphate <-> Dimethylallyl diphosphate  (cytosol)
   Genes: WP_143332973.1 or WP_143333667.1

323. Myo-inositol 1-phosphatase, EC 3.1.3.25
   H2O + 1D-myo-Inositol 1-phosphate -> Myo-Inositol + Phosphate  (cytosol)
   Genes: WP_111950215.1

324. Inositol 2-dehydrogenase, EC 1.1.1.18
   Myo-Inositol + NAD+ -> H+ + NADH + 2-Inosose  (cytosol)
   Genes: WP_143333912.1

325. NAD diphosphatase, EC 3.6.1.9, 3.6.1.22
   H2O + NAD+ -> AMP + 2 H+ + NMN  (cytosol)
   Genes: WP_143333496.1

326. Nicotinamide-nucleotide adenylyltransferase, EC 2.7.7.1, 2.7.7.18
   ATP + H+ + NMN -> NAD+ + Diphosphate  (cytosol)
   Genes: WP_112788365.1

327. NAD kinase, EC 2.7.1.23
   ATP + NAD+ -> ADP + H+ + NADP+  (cytosol)
   Genes: WP_004636716.1

328. Nucleoside-diphosphate kinase (ATP:UDP), EC 2.7.4.6
   ATP + UDP <-> ADP + UTP  (cytosol)

329. CTP synthase  NH3, EC 6.3.4.2
   ATP + Ammonium + UTP -> ADP + CTP + 2 H+ + Phosphate  (cytosol)
   Genes: WP_143333107.1

330. Galactose 1 phosphate uridylyltransferase, EC 2.7.7.64, 2.7.7.10
   Alpha-D-Galactose 1-phosphate + H+ + UTP <-> Diphosphate + UDPgalactose  (cytosol)
   Genes: WP_112788032.1

331. UDPglucose 4-epimerase, EC 5.1.3.2
   UDPglucose <-> UDPgalactose  (cytosol)
   Genes: WP_143333352.1 or WP_143333358.1 or WP_143333506.1

332. UDPglucose--hexose-1-phosphate uridylyltransferase, EC 2.7.7.12
   Alpha-D-Galactose 1-phosphate + UDPglucose <-> D-Glucose 1-phosphate + UDPgalactose  (cytosol)

333. Glucose-1-phosphate adenylyltransferase, EC 2.7.7.27
   ATP + D-Glucose 1-phosphate + H+ -> ADPglucose + Diphosphate  (cytosol)
   Genes: WP_077862440.1 or WP_143333459.1

334. Nucleoside triphosphate pyrophosphorylase (utp), EC 3.6.1.8, 3.6.1.9
   H2O + UTP -> H+ + Diphosphate + UMP  (cytosol)
   Genes: WP_143333176.1

335. Nicotinate D-ribonucleotide synthase (ATP), EC 2.7.1.173
   ATP + Nicotinate D-ribonucleoside -> ADP + H+ + Nicotinate D-ribonucleotide  (cytosol)

336. Nicotinate-nucleotide adenylyltransferase, EC 2.7.7.1, 2.7.7.18
   ATP + H+ + Nicotinate D-ribonucleotide <-> Deamino-NAD+ + Diphosphate  (cytosol)
   Genes: WP_112788365.1

337. NAD synthase (nh3), EC 6.3.1.5, 6.3.5.1
   ATP + Deamino-NAD+ + Ammonium -> AMP + H+ + NAD+ + Diphosphate  (cytosol)
   Genes: WP_143333662.1

338. 5'-nucleotidase (CMP), EC 3.1.3.5, 3.1.3.91
   CMP + H2O -> Cytidine + Phosphate  (cytosol)
   Genes: WP_143333026.1

339. 5'-nucleotidase (AMP), EC 3.1.3.5
   AMP + H2O -> Adenosine + Phosphate  (cytosol)
   Genes: WP_143333026.1

340. Nucleoside-triphosphatase (ATP), EC 3.6.4.13, 3.6.3.44, 3.6.4.12, 3.6.3.43, 3.6.4.11, 3.6.3.42, 3.6.4.10, 3.6.3.49, 3.6.3.48, 3.6.3.47, 3.6.3.46, 3.6.3.52, 3.6.3.51, 3.6.3.50, 3.6.3.12, 3.6.4.1, 3.6.3.11, 3.6.4.2, 3.6.3.10, 3.6.3.54, 3.6.4.3, 3.6.3.53, 3.6.4.4, 3.6.3.16, 3.6.4.5, 3.6.3.15, 3.6.4.6, 3.6.3.14, 3.6.4.7, 3.6.4.8, 3.6.4.9, 3.6.3.19, 3.6.3.18, 3.6.3.17, 3.6.3.23, 3.6.3.22, 3.6.3.21, 3.6.3.20, 3.6.3.27, 3.6.3.26, 3.6.3.25, 3.6.3.24, 3.6.3.29, 3.6.3.28, 3.6.3.30, 3.6.3.2, 3.6.3.34, 3.6.1.5, 3.6.3.3, 3.6.3.33, 3.6.3.32, 3.6.3.4, 3.6.3.31, 3.6.3.5, 3.6.1.8, 3.6.3.38, 3.6.3.6, 3.6.3.37, 3.6.3.7, 3.6.3.36, 3.6.3.8, 3.6.3.35, 3.6.3.9, 3.6.1.15, 3.6.3.39, 3.6.3.41, 3.6.3.40, 3.6.1.3, 3.6.3.1
   ATP + H2O -> ADP + H+ + Phosphate  (cytosol)
   Genes: WP_112788284.1 or WP_143332953.1 or WP_143333288.1

341. Nucleoside-triphosphatase (ITP), EC 3.6.1.5, 3.6.1.-
   H2O + ITP -> H+ + IDP + Phosphate  (cytosol)
   Genes: WP_143333288.1

342. Nucleoside-triphosphatase (GTP), EC 3.6.1.5, 3.6.5.1, 3.6.5.2, 3.6.5.3, 3.6.5.4, 3.6.5.5, 3.6.5.6, 3.6.1.15
   GTP + H2O -> GDP + H+ + Phosphate  (cytosol)
   Genes: WP_143333288.1

343. Nucleoside triphosphate pyrophosphorylase (xtp), EC 3.6.1.66, 3.6.1.-
   H2O + XTP -> H+ + Diphosphate + Xanthosine 5'-phosphate  (cytosol)
   Genes: WP_112790127.1

344. Nucleoside triphosphate pyrophosphorylase (gtp), EC 3.6.1.8, 3.6.1.9, 3.6.1.-
   GTP + H2O -> GMP + H+ + Diphosphate  (cytosol)
   Genes: WP_143333176.1

345. Nucleoside triphosphate pyrophosphorylase (atp), EC 3.6.1.8, 3.6.1.9
   ATP + H2O -> AMP + H+ + Diphosphate  (cytosol)
   Genes: WP_143333176.1

346. Nucleoside triphosphate pyrophosphorylase (itp), EC 3.6.1.8, 3.6.1.9, 3.6.1.-
   H2O + ITP -> H+ + IMP + Diphosphate  (cytosol)
   Genes: WP_143333176.1

347. Orotidine-5'-phosphate decarboxylase, EC 4.1.1.23
   H+ + Orotidine 5'-phosphate -> CO2 + UMP  (cytosol)
   Genes: WP_004636878.1

348. Orotate phosphoribosyltransferase, EC 2.4.2.10
   Orotidine 5'-phosphate + Diphosphate <-> Orotate + 5-Phospho-alpha-D-ribose 1-diphosphate  (cytosol)
   Genes: WP_143333703.1

349. 6-phosphogluconolactonase, EC 3.1.1.31
   6-phospho-D-glucono-1,5-lactone + H2O -> 6-Phospho-D-gluconate + H+  (cytosol)
   Genes: WP_143333080.1

350. Phosphogluconate dehydrogenase, EC 1.1.1.351, 1.1.1.44
   6-Phospho-D-gluconate + NADP+ -> CO2 + NADPH + D-Ribulose 5-phosphate  (cytosol)
   Genes: WP_143333478.1

351. Arabinose-5-phosphate isomerase, EC 5.3.1.13
   D-Ribulose 5-phosphate <-> D-Arabinose 5-phosphate  (cytosol)

352. Ribulose 5-phosphate 3-epimerase, EC 5.1.3.1
   D-Ribulose 5-phosphate <-> D-Xylulose 5-phosphate  (cytosol)
   Genes: WP_143333289.1

353. Phosphoglycolate phosphatase, EC 3.1.3.18
   2-Phosphoglycolate + H2O -> Glycolate + Phosphate  (cytosol)
   Genes: WP_143333608.1

354. Raffinose hydrolyzing enzyme, EC 3.2.1.26
   H2O + Raffinose -> D-Fructose + Melibiose  (cytosol)
   Genes: WP_143333891.1

355. Hexokinase (D-fructose:ATP), EC 2.7.1.1, 2.7.1.4
   ATP + D-Fructose -> ADP + D-Fructose 6-phosphate + H+  (cytosol)
   Genes: WP_143333621.1

356. A-galactosidase (melibiose), EC 3.2.1.22, 3.2.1.20
   H2O + Melibiose -> D-Galactose + D-Glucose  (cytosol)
   Genes: WP_143333885.1

357. Galactokinase, EC 2.7.1.6
   ATP + D-Galactose <-> ADP + Alpha-D-Galactose 1-phosphate + H+  (cytosol)
   Genes: WP_143333871.1

358. Riboflavin kinase, EC 2.7.1.26
   ATP + Riboflavin -> ADP + FMN + H+  (cytosol)
   Genes: WP_111974643.1

359. FMN adenylyltransferase, EC 2.7.7.2
   ATP + FMN + H+ -> FAD + Diphosphate  (cytosol)
   Genes: WP_111974643.1

360. FMN reductase, EC 1.5.1.39, 1.5.1.38, 1.5.1.-
   FMN + H+ + NADPH -> Reduced FMN + NADP+  (cytosol)
   Genes: WP_077862420.1

361. FMNH2-dependent monooxygenase (methanesulfonate), EC 1.14.14.34, 1.14.14.5
   Reduced FMN + Methanesulfonate + O2 -> Formaldehyde + FMN + H+ + H2O + Sulfite  (cytosol)

362. L-rhamnose isomerase, EC 5.3.1.14
   L-Rhamnose <-> L-Rhamnulose  (cytosol)

363. Rhamnulokinase, EC 2.7.1.5
   ATP + L-Rhamnulose -> ADP + H+ + L-Rhamnulose 1-phosphate  (cytosol)

364. Ribonucleoside-diphosphate reductase (ADP), EC 1.17.4.1
   ADP + Reduced thioredoxin -> DADP + H2O + Oxidized thioredoxin  (cytosol)
   Genes: WP_004635433.1 or WP_004635878.1 or WP_040377069.1 or (WP_004635429.1 and WP_143333802.1)

365. Deoxyadenylate kinase, EC 2.7.4.13, 2.7.4.11, 2.7.4.3
   ATP + DAMP <-> ADP + DADP  (cytosol)
   Genes: WP_004635009.1 or WP_112787483.1

366. Ribonucleoside-diphosphate reductase (GDP), EC 1.17.4.1
   GDP + Reduced thioredoxin -> DGDP + H2O + Oxidized thioredoxin  (cytosol)
   Genes: WP_004635878.1 or WP_040377069.1 or (WP_004635429.1 and WP_143333802.1) or (WP_004635433.1 and WP_143333802.1)

367. Deoxyguanylate kinase (dGMP:ATP), EC 2.7.4.13, 2.7.4.12, 2.7.4.8
   ATP + DGMP <-> ADP + DGDP  (cytosol)
   Genes: WP_040376840.1 or WP_111949202.1 or WP_143333243.1

368. Ribonucleoside-diphosphate reductase (UDP), EC 1.17.4.1
   Reduced thioredoxin + UDP -> DUDP + H2O + Oxidized thioredoxin  (cytosol)
   Genes: WP_004635433.1 or WP_004635878.1 or WP_040377069.1 or (WP_004635429.1 and WP_143333802.1)

369. Ribonucleoside triphosphate reductase  ATP, EC 1.17.4.2
   ATP + Reduced thioredoxin -> DATP + H2O + Oxidized thioredoxin  (cytosol)
   Genes: WP_143333860.1

370. Ribonucleoside triphosphate reductase  GTP, EC 1.17.4.2
   GTP + Reduced thioredoxin -> DGTP + H2O + Oxidized thioredoxin  (cytosol)
   Genes: WP_143333860.1

371. Nucleoside triphosphate pyrophosphorylase (dgtp), EC 3.6.1.9, 3.6.1.-, 3.6.1.19
   DGTP + H2O -> DGMP + H+ + Diphosphate  (cytosol)
   Genes: WP_143333176.1

372. 5'-nucleotidase (dGMP), EC 3.1.3.89, 3.1.3.5
   DGMP + H2O -> Deoxyguanosine + Phosphate  (cytosol)
   Genes: WP_112788087.1 or WP_143333026.1

373. Sulfate adenylyltransferase, EC 2.7.7.4
   ATP + H+ + Sulfate -> Adenosine 5'-phosphosulfate + Diphosphate  (cytosol)
   Genes: WP_004635545.1

374. Adenylyl-sulfate kinase, EC 2.7.1.25
   Adenosine 5'-phosphosulfate + ATP -> ADP + H+ + 3'-Phosphoadenylyl sulfate  (cytosol)

375. Phosphoadenylyl-sulfate reductase (thioredoxin), EC 1.8.4.8
   3'-Phosphoadenylyl sulfate + Reduced thioredoxin -> 2 H+ + Adenosine 3',5'-bisphosphate + Sulfite + Oxidized thioredoxin  (cytosol)
   Genes: WP_004635878.1 or WP_040377069.1

376. Sulfinoalanine decarboxylase, EC 4.1.1.29, 4.1.1.15
   L-Cysteate -> CO2 + Taurine  (cytosol)

377. Succinyl-diaminopimelate desuccinylase, EC 3.5.1.18
   H2O + N-Succinyl-LL-2,6-diaminoheptanedioate -> LL-2,6-Diaminoheptanedioate + Succinate  (cytosol)
   Genes: WP_112767330.1 or WP_112788291.1 or WP_143333111.1

378. D-serine deaminase, EC 4.3.1.18
   D-Serine -> Ammonium + Pyruvate  (cytosol)
   Genes: WP_143333277.1

379. Shikimate kinase, EC 2.7.1.71
   ATP + Shikimate -> ADP + H+ + Shikimate 5-phosphate  (cytosol)

380. Sucrose hydrolyzing enzyme, EC 3.2.1.26, 3.2.1.48, 3.2.1.10, 3.2.1.20
   H2O + Sucrose -> D-Fructose + D-Glucose  (cytosol)
   Genes: WP_143333789.1 or WP_143333891.1

381. L-threonine deaminase, EC 4.3.1.19
   L-Threonine -> 2-Oxobutanoate + Ammonium  (cytosol)

382. 2-Oxobutanoate formate lyase, EC 2.3.1.-, 2.3.1.54
   2-Oxobutanoate + CoA -> Formate + Propanoyl-CoA  (cytosol)
   Genes: WP_111950428.1

383. Thiaminase, EC 3.5.99.2
   H2O + Thiamin -> 4-Amino-5-hydroxymethyl-2-methylpyrimidine + 4-Methyl-5-(2-hydroxyethyl)-thiazole + H+  (cytosol)
   Genes: WP_004634898.1 or WP_004636950.1

384. Hydroxymethylpyrimidine kinase (ATP), EC 2.7.1.49
   4-Amino-5-hydroxymethyl-2-methylpyrimidine + ATP -> 4-Amino-2-methyl-5-phosphomethylpyrimidine + ADP + H+  (cytosol)
   Genes: WP_143333603.1 or WP_143333675.1

385. Phosphomethylpyrimidine kinase, EC 2.7.4.7
   4-Amino-2-methyl-5-phosphomethylpyrimidine + ATP -> 2-Methyl-4-amino-5-hydroxymethylpyrimidine diphosphate + ADP  (cytosol)
   Genes: WP_143333603.1 or WP_143333675.1

386. Thiamine-phosphate diphosphorylase, EC 2.5.1.3
   2-Methyl-4-amino-5-hydroxymethylpyrimidine diphosphate + 4-Methyl-5-(2-phosphoethyl)-thiazole + H+ -> Diphosphate + Thiamin monophosphate  (cytosol)
   Genes: WP_077862386.1 or WP_143333603.1

387. Thiamine-phosphate kinase, EC 2.7.4.16
   ATP + Thiamin monophosphate -> ADP + Thiamine diphosphate  (cytosol)

388. Hydroxyethylthiazole kinase, EC 2.7.1.50
   4-Methyl-5-(2-hydroxyethyl)-thiazole + ATP -> 4-Methyl-5-(2-phosphoethyl)-thiazole + ADP + H+  (cytosol)
   Genes: WP_111950413.1

389. Trehalose-6-phosphate hydrolase, EC 3.2.1.122, 3.2.1.93
   H2O + Alpha,alpha'-Trehalose 6-phosphate -> D-Glucose 6-phosphate + D-Glucose  (cytosol)
   Genes: WP_143333789.1

390. Alpha,alpha-trehalase, EC 3.2.1.28
   H2O + Trehalose -> 2 D-Glucose  (cytosol)

391. UDP-N-acetyl-D-glucosamine 2-epimerase (Hydrolysis), EC 3.2.1.183, 5.1.3.7, 5.1.3.14
   H2O + UDP-N-acetyl-D-glucosamine -> N-Acetyl-D-mannosamine + H+ + UDP  (cytosol)
   Genes: WP_143333355.1

392. UDPglucose 6-dehydrogenase, EC 1.1.1.22
   H2O + 2 NAD+ + UDPglucose -> 3 H+ + 2 NADH + UDP-D-glucuronate  (cytosol)
   Genes: WP_143333357.1

393. Xylose isomerase, EC 5.3.1.5
   D-Xylose <-> D-Xylulose  (cytosol)

394. Xylulokinase, EC 2.7.1.17
   ATP + D-Xylulose -> ADP + H+ + D-Xylulose 5-phosphate  (cytosol)

395. ATP maintenance requirement, EC 3.6.4.13, 3.6.3.44, 3.6.4.12, 3.6.3.43, 3.6.4.11, 3.6.3.42, 3.6.4.10, 3.6.3.49, 3.6.3.48, 3.6.3.47, 3.6.3.46, 3.6.3.52, 3.6.3.51, 3.6.3.50, 3.6.3.12, 3.6.4.1, 3.6.3.11, 3.6.4.2, 3.6.3.10, 3.6.3.54, 3.6.4.3, 3.6.3.53, 3.6.4.4, 3.6.3.16, 3.6.4.5, 3.6.3.15, 3.6.4.6, 3.6.3.14, 3.6.4.7, 3.6.4.8, 3.6.4.9, 3.6.3.19, 3.6.3.18, 3.6.3.17, 3.6.3.23, 3.6.3.22, 3.6.3.21, 3.6.3.20, 3.6.3.27, 3.6.3.26, 3.6.3.25, 3.6.3.24, 3.6.3.29, 3.6.3.28, 3.6.3.30, 3.6.3.2, 3.6.3.34, 3.6.1.5, 3.6.3.3, 3.6.3.33, 3.6.3.32, 3.6.3.4, 3.6.3.31, 3.6.3.5, 3.6.1.8, 3.6.3.38, 3.6.3.6, 3.6.3.37, 3.6.3.7, 3.6.3.36, 3.6.3.8, 3.6.3.35, 3.6.3.9, 3.6.1.15, 3.6.3.39, 3.6.3.41, 3.6.3.40, 3.6.1.3, 3.6.3.1
   ATP + H2O -> ADP + H+ + Phosphate  (cytosol)
   Genes: none (spontaneous)

396. Deoxyadenosine kinase, EC 2.7.1.145, 2.7.1.76, 2.7.1.74
   ATP + Deoxyadenosine -> ADP + DAMP + H+  (cytosol)
   Genes: WP_040376958.1

397. 5'-nucleotidase (dAMP), EC 3.1.3.89, 3.1.3.5
   DAMP + H2O -> Deoxyadenosine + Phosphate  (cytosol)
   Genes: WP_112788087.1 or WP_143333026.1

398. Dihydroxyacetone kinase, EC 2.7.1.29
   ATP + Dihydroxyacetone -> ADP + Dihydroxyacetone phosphate + H+  (cytosol)
   Genes: WP_004634720.1 or WP_112787558.1

399. Fatty-acid-CoA thioesterase (hexadecanoate), EC 3.1.2.2, 3.1.2.22
   H2O + Palmitoyl-CoA (n-C16:0CoA) -> CoA + H+ + Hexadecanoate (n-C16:0)  (cytosol)

400. Fatty acid  CoA ligase  hexadecanoate, EC 6.2.1.3
   ATP + CoA + Hexadecanoate (n-C16:0) -> AMP + Palmitoyl-CoA (n-C16:0CoA) + Diphosphate  (cytosol)
   Genes: WP_112778780.1

401. Glycerol-3-phosphatase, EC 3.1.3.21
   Glycerol 3-phosphate + H2O -> Glycerol + Phosphate  (cytosol)
   Genes: WP_143333133.1

402. Glycerol dehydrogenase, EC 1.1.1.6
   Glycerol + NAD+ -> Dihydroxyacetone + H+ + NADH  (cytosol)

403. Glycerol kinase, EC 2.7.1.30
   ATP + Glycerol -> ADP + Glycerol 3-phosphate + H+  (cytosol)
   Genes: WP_112767450.1

404. Hypothetical enyme, EC 3.1.3.74
   H2O + Pyridoxamine 5'-phosphate -> Phosphate + Pyridoxamine  (cytosol)
   Genes: WP_143333631.1

405. Pyridoxamine kinase, EC 2.7.1.35
   ATP + Pyridoxamine -> ADP + H+ + Pyridoxamine 5'-phosphate  (cytosol)

406. Pyridoxamine 5'-phosphate oxidase, EC 1.4.3.5
   H2O + O2 + Pyridoxamine 5'-phosphate -> Hydrogen peroxide + Ammonium + Pyridoxal 5'-phosphate  (cytosol)

407. Pyridoxal 5-phosphate phosphatase, EC 3.1.3.74
   H2O + Pyridoxal 5'-phosphate -> Phosphate + Pyridoxal  (cytosol)
   Genes: WP_077862602.1 or WP_077863225.1 or WP_143333393.1 or WP_143333631.1

408. Pyridoxine 5-phosphate phosphatase, EC 3.1.3.74
   H2O + Pyridoxine 5'-phosphate -> Phosphate + Pyridoxine  (cytosol)
   Genes: WP_077862602.1 or WP_143333631.1

409. Pyridoxine kinase, EC 2.7.1.35
   ATP + Pyridoxine -> ADP + H+ + Pyridoxine 5'-phosphate  (cytosol)